Pathway figure: Metabolic pathway of flavan-3-ols in the colon
Paper: Microbial Metabolites of Flavan-3-Ols and Their Biological Activity. Estefanía Márquez Campos, et al. Nutrients. 2019 Oct;11(10):2260. PMC6836129, F2
Candidate Homo sapiens genes, from OCR of the figure and alias matching: HDC
